7-methylthioheptyldesulfoglucosinolate (cpd26642) in ModelSEED biochemistry

formula C15H29NO6S2, charge 0, mass 383.0; SMILES CSCCCCCCC/C(=N/O)S[C@@H]1O[C@H](CO)[C@@H](O)[C@H](O)[C@H]1O; InChIKey HRWHFIDSPSFJJQ-OOMJLXHVSA-N

Synonyms: 7-(methylsulfanyl)heptyl-desulfoglucosinolate; 7-(methylthio)heptyl-desulfoglucosinolate

MetaCyc CPDQT-418

Formed in:
- 8-methylthiooctylhydroximate + UDP-GLUCOSE => UDP + 7-methylthioheptyldesulfoglucosinolate (rxn27052, EC 2.4.1.195)
- UDP-glucose + 8-methylthiooctylhydroximate => UDP + 7-methylthioheptyldesulfoglucosinolate (rxn37542, EC 2.4.1.195)
Consumed in:
- 3-phosphoadenylylsulfate + 7-methylthioheptyldesulfoglucosinolate <=> Adenosine 3-5-bisphosphate + H+ + 7-Methylthioheptyl glucosinolate (rxn27058, EC 2.8.2.-, 2.8.2.38)